(3-methyl-2-oxobutanoyl)adenylate (cpd46349) in ModelSEED biochemistry

formula C15H19N5O9P, charge -1, mass 444.317; SMILES CC(C)C(=O)C(=O)OP(=O)([O-])OC[C@H]1O[C@@H](n2cnc3c(N)ncnc32)[C@H](O)[C@@H]1O; InChIKey YDAQJZNPKLBXEM-FRJWGUMJSA-M

MetaCyc CPD-25320

Consumed in:
- (3-methyl-2-oxobutanoyl)adenylate + a holo-[3-methyl-2-oxobutanoyl-carrier protein] <=> AMP + H+ + a 3-methyl-2-oxobutanoyl-[3-methyl-2-oxobutanoyl-carrier protein] (rxn57422)
- PPi + (3-methyl-2-oxobutanoyl)adenylate => ATP + H+ + 3-Methyl-2-oxobutanoate (rxn59059)